enabled by CPX-575 Scer
GO-CAM causal activity model. Organism: Saccharomyces cerevisiae S288C.
Gene products: CPX-575

Activities:
1. activity of CPX-575 [direct assay: PMID 19159085]
   occurs in: nucleus [PMID 19159085, PMID 9094309]